PIP5K1A
Type: protein
Organism: Homo sapiens
Identifier: Q99755
Protein name: Phosphatidylinositol 4-phosphate 5-kinase type-1 alpha

Curated causal relations that act on it:
1. DVL3 (Segment polarity protein dishevelled homolog DVL-3) up-regulates PIP5K1A by binding.
  Evidence (PMID 18772438; Homo sapiens): Wnt3a stimulates the formation of phosphatidylinositol 4,5-bisphosphates [ptdins (4,5)p2] through frizzled and dishevelled, the latter of which directly interacted with and activated pip5ki.
2. phosphatidic acid (small molecule) up-regulates PIP5K1A by chemical activation.
  Evidence (PMID 17245604; Homo sapiens): All pip5k isoforms are stimulated by pa.